Possible Homo sapiens genes, matched automatically to the figure's text: THRB, PDX1, PDXK, PNP

Caption: A four-step protopathway (highlighted in lilac) restores growth of ΔpdxB E. coli. Purple, promiscuous enzymes recruited to catalyze reactions in the protopathway; orange, canonical PLP synthesis pathway; grey, PLP vitamers and salvage enzymes. DHOB, (3R)-3,4-dihydroxy-2-oxobutanoate; 4HT, 4-hydroxy-l-threonine; 4PE, 4-phosphoerythronate; HOPB, (3R)-3-hydroxy-2-oxo-4-phosphooxybutanoate; 4PHT, 4-phosphooxy-l-threonine; PNP, pyridoxine 5′-phosphate; PLP, pyridoxal 5′-phosphate; PMP, pyridoxamine 5′-phosphate; PN, pyridoxine; PL, pyridoxal; PM, pyridoxamine, SerA, 3-phosphoglycerate dehydrogenase; SerC, phosphoserine/phosphohydroxythreonine transaminase; ThrB, homoserine kinase; PdxB, 4PE dehydrogenase; PdxA, 4PHT dehydrogenase; PdxJ, PNP synthase; PdxH, PNP/PMP oxidase; PdxK, PN/PL/PM kinase; YbhA, PLP phosphatase; PdxY, PL kinase
Paper: A cheater founds the winning lineages during evolution of a novel metabolic pathway. Karl A. Widney, et al. bioRxiv. 2025 Feb 13;NA(NA). PMC11844401, F1
Pathway figure: Four-step protopathway (highlighted in lilac) restores growth of ΔpdxB E
